Left side:
- 1,6-dihydroxyphenazine: CHEBI:192365; formula C12H8N2O2, charge 0; SMILES Oc1cccc2nc3c(O)cccc3nc12
- NADPH [NADPH(4−)]: CHEBI:57783; formula C21H26N7O17P3, charge -4; SMILES NC(=O)C1=CN([C@@H]2O[C@H](COP(=O)([O-])OP(=O)([O-])OC[C@H]3O[C@@H](n4cnc5c(N)ncnc54)[C@H](OP(=O)([O-])[O-])[C@@H]3O)[C@@H](O)[C@H]2O)C=CC1
- O2 [dioxygen]: CHEBI:15379; formula O2, charge 0; SMILES O=O
Right side:
- 1,6-dihydroxyphenazine N(5)-oxide [1,6-dihydroxyphenazine N5-oxide(1−)]: CHEBI:192371; formula C12H7N2O3, charge -1; SMILES [O-]c1cccc2nc3c(O)cccc3[n+]([O-])c12
- NADP(+) [NADP(3−)]: CHEBI:58349; formula C21H25N7O17P3, charge -3; SMILES NC(=O)c1ccc[n+]([C@@H]2O[C@H](COP(=O)([O-])OP(=O)([O-])OC[C@H]3O[C@@H](n4cnc5c(N)ncnc54)[C@H](OP(=O)([O-])[O-])[C@@H]3O)[C@@H](O)[C@H]2O)c1
- H2O [water]: CHEBI:15377; formula H2O, charge 0; SMILES O
Reaction SMILES (left to right): OC1=CC=CC2=C1/N=C1/C=CC=C(O)/C1=N/2.NC(=O)C1=CN([C@@H]2O[C@H](COP(=O)([O-])OP(=O)([O-])OC[C@H]3O[C@@H](N4C=NC5=C4N=CN=C5N)[C@H](OP(=O)([O-])[O-])[C@@H]3O)[C@@H](O)[C@H]2O)C=CC1.O=O>>[O-]C1=CC=CC2=NC3=C(O)C=CC=C3[N+]([O-])=C12.NC(=O)C1=CC=C[N+]([C@@H]2O[C@H](COP(=O)([O-])OP(=O)([O-])OC[C@H]3O[C@@H](N4C=NC5=C4N=CN=C5N)[C@H](OP(=O)([O-])[O-])[C@@H]3O)[C@@H](O)[C@H]2O)=C1.[H]O[H]
Status: approved, chemically balanced.

Enzymes curated in Swiss-Prot (1 proteins, 1 organisms):
- Lysobacter antibioticus: phzNO1, Phenazine N-monooxygenase PhzNO1 (A0A172J1R7; physiological direction left-to-right; experimental; PMID:29510028)

Literature: PMID:27145204, PMID:29510028

These participants make up RHEA:72647: 1,6-dihydroxyphenazine + NADPH + O2 = 1,6-dihydroxyphenazine N(5)-oxide + NADP(+) + H2O
